Pathway: L-valine biosynthesis
Organism: Staphylococcus epidermidis (strain ATCC 35984 / DSM 28319 / BCRC 17069 / CCUG 31568 / BM 3577 / RP62A)

Class: Amino-acid biosynthesis

Sub-pathway: L-valine from pyruvate
Step 2 of 4: Ketol-acid reductoisomerase (NADP(+)), gene ilvC (SERP1668), UniProt Q5HMG0, EC 1.1.1.86
  (2R)-2,3-dihydroxy-3-methylbutanoate + NADP(+) = (2S)-2-acetolactate + NADPH + H(+) [RHEA:22068]
  (2R,3R)-2,3-dihydroxy-3-methylpentanoate + NADP(+) = (S)-2-ethyl-2-hydroxy-3-oxobutanoate + NADPH + H(+) [RHEA:13493]
  Cofactors: Mg(2+)
  Function: Involved in the biosynthesis of branched-chain amino acids (BCAA). Catalyzes an alkyl-migration followed by a ketol-acid reduction of (S)-2-acetolactate (S2AL) to yield (R)-2,3-dihydroxy-isovalerate. In the isomerase reaction, S2AL is rearranged via a Mg-dependent methyl migration to produce 3-hydroxy-3-methyl-2-ketobutyrate (HMKB). In the reductase reaction, this 2-ketoacid undergoes a metal-dependent reduction by NADPH to yield (R)-2,3-dihydroxy-isovalerate.
  Evidence for the pathway: by sequence model
Step 3 of 4: Dihydroxy-acid dehydratase, gene ilvD (SERP1665), UniProt Q5HMG3, EC 4.2.1.9
  (2R)-2,3-dihydroxy-3-methylbutanoate => 3-methyl-2-oxobutanoate + H2O [RHEA:24809]
  (2R,3R)-2,3-dihydroxy-3-methylpentanoate => (S)-3-methyl-2-oxopentanoate + H2O [RHEA:27694]
  Cofactors: [2Fe-2S] cluster, Mg(2+)
  Evidence for the pathway: by sequence model
Step 4 of 4: Probable branched-chain-amino-acid aminotransferase, gene ilvE (SERP0195), UniProt Q5HRJ8, EC 2.6.1.42
  L-leucine + 2-oxoglutarate = 4-methyl-2-oxopentanoate + L-glutamate [RHEA:18321]
  L-isoleucine + 2-oxoglutarate = (S)-3-methyl-2-oxopentanoate + L-glutamate [RHEA:24801]
  L-valine + 2-oxoglutarate = 3-methyl-2-oxobutanoate + L-glutamate [RHEA:24813]
  Cofactors: pyridoxal 5'-phosphate
  Function: Acts on leucine, isoleucine and valine.
